L-lysyl-tRNA(Lys):phosphatidylglycerol 3-O-lysyltransferase
KEGG reaction R03771

## Equation
L-Lysyl-tRNA + Phosphatidylglycerol <=> tRNA(Lys) + 3-O-L-Lysyl-1-O-phosphatidylglycerol

## Compounds
- Phosphatidylglycerol (C00344, C8H13O10PR2)
- tRNA(Lys) (C01646)
- L-Lysyl-tRNA (C01931, C16H29N2O11PR2(C5H8O6PR)n)
- 3-O-L-Lysyl-1-O-phosphatidylglycerol (C04482, C14H25N2O11PR2)

## Substrate-product pairs
- Phosphatidylglycerol / 3-O-L-Lysyl-1-O-phosphatidylglycerol (RC00041)
- tRNA(Lys) / L-Lysyl-tRNA (RC00055)

## Enzymes
- lysyltransferase (EC 2.3.2.3)

## Cross-references
- RHEA: 10671
